Curated chemical-gene interactions, Comparative Toxicogenomics Database
Organism: Homo sapiens

The compound results in decreased activity of protein:
- PNLIP (PMID 30273962)

Compound: 4-hydroxybenzyl alcohol (MeSH C018966)
